A KEGG ortholog group

Reactions catalysed
2 3,5-Diiodo-L-tyrosine + Hydrogen peroxide <=> Thyroxine + Dehydroalanine + 2 H2O (R03208)
Hydroiodic acid + 3-Iodo-L-tyrosine <=> Iodine + L-Tyrosine (R03539)
3-Iodo-L-tyrosine + 3,5-Diiodo-L-tyrosine + Hydrogen peroxide <=> Triiodothyronine + Dehydroalanine + 2 H2O (R03953)
Hydroiodic acid + 3,5-Diiodo-L-tyrosine <=> 3-Iodo-L-tyrosine + Iodine (R03973)

Pathways
Tyrosine metabolism (map00350)
Metabolic pathways (map01100)
map04900 (map04900)
Thyroid hormone synthesis (map04918)
Autoimmune thyroid disease (map05320)

Modules
Thyroid hormone biosynthesis, tyrosine => triiodothyronine/thyroxine (M00043)

Diseases
Thyroid dyshormonogenesis (H00251)

Functional classification
Enzymes > 1. Oxidoreductases > 1.11  Acting on a peroxide as acceptor > 1.11.1  Peroxidases > 1.11.1.8  iodide peroxidase

Name of this ortholog: thyroid peroxidase
KEGG ortholog K00431
Symbol: TPO
EC: 1.11.1.8

Genes in model organisms
Homo sapiens (human): TPO
Mus musculus (house mouse): Tpo
Rattus norvegicus (rat): Tpo
Danio rerio (zebrafish): epx, tpo

Cross-references
GO: 0004447

References
Rawitch AB et al. Thyroid peroxidase glycosylation: the location and nature of the N-linked oligosaccharide units in porcine thyroid peroxidase. Arch Biochem Biophys 297:321-7 (1992) PMID:1497352
Ruf J and Carayon P. Structural and functional aspects of thyroid peroxidase. Arch Biochem Biophys 445:269-77 (2006) doi:10.1016/j.abb.2005.06.023
